Pathway figure: Quantitative characterization of UDP-glucuronosyltransferase 2B17 in human liver and intestine and its role in testosterone first-pass metabolism
Paper: Quantitative characterization of UDP-glucuronosyltransferase 2B17 in human liver and intestine and its role in testosterone first-pass metabolism. Haeyoung Zhang, et al. Biochem Pharmacol. 2018 Oct;156:32-42. PMC6188809, F3

Caption: A. Simplified testosterone metabolic pathway and respective structures and enzymes; B. Representative LC-MS/MS chromatogram of quantified metabolites from hepatocyte.
